gypsogenate-28-beta-D-glucoside (cpd25697) in ModelSEED biochemistry

formula C36H55O10, charge -1, mass 648.0; SMILES CC1(C)CC[C@]2(C(=O)OC3OC(CO)[C@@H](O)[C@H](O)[C@@H]3O)CC[C@]3(C)C(=CCC4[C@@]5(C)CC[C@H](O)[C@@](C)(C(=O)[O-])C5CC[C@]43C)C2C1; InChIKey OKQLTVHTONLCTA-DLFRIZOCSA-M

Synonyms: gypsogenic acid-28-beta-D-glucoside

MetaCyc CPD-9475

Formed in:
- gypsogenate + UDP-GLUCOSE <=> UDP + gypsogenate-28-beta-D-glucoside (rxn25304, EC 2.4.1.-)
- UDP-glucose + gypsogenate <=> UDP + gypsogenate-28-beta-D-glucoside (rxn37393, EC 2.4.1.-)